RHEA:63972: dihydropyriculol + A = pyriculol + AH2

Left side:
- dihydropyriculol: CHEBI:142635; formula C14H18O4, charge 0; SMILES C/C=C/[C@H](O)[C@H](O)/C=C/c1cccc(O)c1CO
- A [hydrogen acceptor]: CHEBI:13193; formula R, charge 0; SMILES *
Right side:
- pyriculol: CHEBI:80728; formula C14H16O4, charge 0; SMILES C/C=C/[C@H](O)[C@H](O)/C=C/c1cccc(O)c1C=O
- AH2 [hydrogen donor]: CHEBI:17499; formula H2R, charge 0; SMILES [H]*[H]
Reaction SMILES (left to right): C/C=C/[C@H](O)[C@H](O)/C=C/C1=C(CO)C(O)=CC=C1.*>>[H]C(=O)C1=C(/C=C/[C@@H](O)[C@@H](O)/C=C/C)C=CC=C1O.[H]*[H]
Status: preliminary, chemically balanced.

Enzymes curated in Swiss-Prot (1 proteins, 1 organisms):
- Pyricularia oryzae (strain 70-15 / ATCC MYA-4617 / FGSC 8958) (Rice blast fungus) (Magnaporthe oryzae): OXR1, FAD-linked oxidoreductase OXR1 (G4N285; physiological direction left-to-right; experimental; PMID:27902426)

Literature: PMID:27902426
